Disease: Left ventricular noncompaction
KEGG disease H01216
Category: Cardiovascular disease

Left ventricular noncompaction (LVNC) is a rare and potentially progressive cardiomyopathy, characterized by the presence of prominent trabeculations of the left ventricle, associated with progressive systolic failure, stroke and arrhythmia. It has been linked to mutations in several genes, including LIM domain binding protein 3 (ZASP), alpha-dystrobrevin (DTNA), and genes encoding the sarcomeric proteins, beta-myosin heavy chain (MYH7), alpha-cardiac actin (ACTC), and cardiac troponin T (TNNT2).

Genes:
  (LVNC1) DTNA (dystrobrevin alpha)
  (LVNC3) LDB3 (LIM domain binding 3)
  (LVNC4) ACTC1 (actin alpha cardiac muscle 1)
  (LVNC5) MYH7 (myosin heavy chain 7)
  (LVNC6) TNNT2 (troponin T2, cardiac type)
  (LVNC7) MIB1 (MIB E3 ubiquitin protein ligase 1)
  (LVNC8) PRDM16 (PR/SET domain 16)
  (LVNC9) TPM1 (tropomyosin 1)
  (LVNC10) MYBPC3 (myosin binding protein C3)

Pathways:
  Cytoskeleton in muscle cells (hsa04820)

Networks:
  NOTCH signaling (nt06511)
  Cytoskeleton in muscle cells (nt06539)

Parent group:
  Dilated cardiomyopathy
  Dystrophinopathies

Classification:
  Human diseases in ICD-11 classification > 11 Diseases of the circulatory system > Diseases of the myocardium or cardiac chambers > BC44  Noncompaction cardiomyopathy
  Pathway-based classification of diseases > Signal transduction > nt06511  NOTCH signaling
  Pathway-based classification of diseases > Cellular processes > nt06539  Cytoskeleton in muscle cells

Cross-references:
  ICD-11: BC44
  MeSH: D056830
  OMIM: 604169 601493 613424 613426 601494 615092 615373 611878 615396

References:
  Ichida F. Left ventricular noncompaction. Circ J 73:19-26 (2009) doi:10.1253/circj.CJ-08-0995
  Oechslin E and Jenni R. Left ventricular non-compaction revisited: a distinct phenotype with genetic heterogeneity? Eur Heart J 32:1446-56 (2011) doi:10.1093/eurheartj/ehq508
  Cao Q et al. Phenotype and Functional Analyses in a Transgenic Mouse Model of Left Ventricular Noncompaction Caused by a DTNA Mutation. Int Heart J 58:939-947 (2017) PMID:29118297 [DTNA]
  Vatta M et al. Mutations in Cypher/ZASP in patients with dilated cardiomyopathy and left ventricular non-compaction. J Am Coll Cardiol 42:2014-27 (2003) PMID:14662268 [LDB3]
  Monserrat L et al. Mutation in the alpha-cardiac actin gene associated with apical hypertrophic cardiomyopathy, left ventricular non-compaction, and septal defects. Eur Heart J 28:1953-61 (2007) PMID:17611253 [ACTC1]
  Klaassen S et al. Mutations in sarcomere protein genes in left ventricular noncompaction. Circulation 117:2893-901 (2008) PMID:18506004 [MYH7]
  Luedde M et al. Severe familial left ventricular non-compaction cardiomyopathy due to a novel troponin T (TNNT2) mutation. Cardiovasc Res 86:452-60 (2010) PMID:20083571 [TNNT2]
  Luxan G et al. Mutations in the NOTCH pathway regulator MIB1 cause left ventricular noncompaction cardiomyopathy. Nat Med 19:193-201 (2013) PMID:23314057 [MIB1]
  Arndt AK et al. Fine mapping of the 1p36 deletion syndrome identifies mutation of PRDM16 as a cause of cardiomyopathy. Am J Hum Genet 93:67-77 (2013) PMID:23768516 [PRDM16]
  Nijak A et al. Left ventricular non-compaction with Ebstein anomaly attributed to a TPM1 mutation. Eur J Med Genet 61:8-10 (2018) PMID:29024827 [TPM1]
  Probst S et al. Sarcomere gene mutations in isolated left ventricular noncompaction cardiomyopathy do not predict clinical phenotype. Circ Cardiovasc Genet 4:367-74 (2011) PMID:21551322 [MYBPC3]
